A KEGG ortholog group

Reactions catalysed:
- Prephenate + NAD+ <=> 3-(4-Hydroxyphenyl)pyruvate + CO2 + NADH + H+ (R01728)

Pathways:
- Phenylalanine, tyrosine and tryptophan biosynthesis (map00400)
- Novobiocin biosynthesis (map00401)
- Metabolic pathways (map01100)
- Biosynthesis of secondary metabolites (map01110)
- Biosynthesis of amino acids (map01230)

Modules:
- Tyrosine biosynthesis, chorismate => HPP => tyrosine (M00025)

Functional classification:
- Enzymes > 1. Oxidoreductases > 1.3  Acting on the CH-CH group of donors > 1.3.1  With NAD+ or NADP+ as acceptor > 1.3.1.12  this ortholog

This ortholog is prephenate dehydrogenase.
KEGG ortholog K04517
Symbol: tyrA2
EC: 1.3.1.12

Genes in model organisms:
- Bacillus subtilis subsp. subtilis 168: tyrA
- Mycobacterium tuberculosis H37Rv: tyrA

Cross-references:
- COG: COG0287
- GO: 0008977

References:
- Xu S et al. Purification and characterization of a functionally active Mycobacterium tuberculosis prephenate dehydrogenase. Protein Expr Purif 49:151-8 (2006) doi:10.1016/j.pep.2006.05.020
